MNXR150131: GTP:GTP guanylyltransferase

Reaction: 2 GTP (MNXM1103553) = 2 diphosphate (MNXM11) + 3',3'-c-di-GMP (MNXM731193)
Mass and charge balanced.
EC numbers: 2.7.7.65 (diguanylate cyclase)

The same reaction in each source database:
- KEGG R08057 (GTP:GTP guanylyltransferase): 2 GTP <=> 3',5'-Cyclic diGMP + 2 Diphosphate
- MetaCyc RXN0-5359: 2 GTP => cyclic di-3',5'-guanylate + 2 diphosphate
- Rhea 24898: 2 GTP = 3',3'-c-di-GMP + 2 diphosphate
- SABIO-RK 15265: 2 GTP = 2 Diphosphate + 3',5'-Cyclic diGMP
- ModelSEED rxn07846 (GTP:GTP guanylyltransferase; DGC; PleD; R08057; diguanylate cyclase): 2 GTP = 2 PPi + 2 H+ + cdiGMP
- ModelSEED rxn26310 (PleD; DGC; GTP:GTP guanylyltransferase; RXN0-5359.p; diguanylate cyclase): 2 GTP = 2 PPi + 2 H+ + cdiGMP
